Organism: Homo sapiens
Assembly: Heterotrimer

Components:
RB1 (Retinoblastoma-associated protein, UniProt P06400), 1 copy
TFDP1 (Transcription factor Dp-1, UniProt Q14186), 1 copy
E2F2 (Transcription factor E2F2, UniProt Q14209), 1 copy

Reactome: R-HSA-9007512
PDB structures: 1n4m
Evidence: biological system reconstruction evidence based on paralogy evidence used in manual assertion (ECO:0005546)
References: PMID 33952804

Complex: RB1-E2F2-DP1 transcriptional repressor complex
Complex Portal accession: CPX-175
Also called: E2F2-DP1-Rb complex; DP1:E2F2:RB1; RB1-E2F2-TFDP1 transcriptional repressor complex

Formation of this complex, by binding to RB1 to the E2F2-DP1 transcription factor complex (CPX-1972), negatively regulates the G1-S transition by blocking the transactivation domain of E2F1. RB1 dissociates from the complex following hyperphosphorylation by cyclin-dependent kinases.

Gene Ontology: Rb-E2F complex (GO:0035189); regulation of DNA-templated transcription (GO:0006355)